MNXR175536: L-(+)-glycol:NAD(P) oxidoreductase

Reaction: NAD(P) + an L-glycol = NAD(P)H + 2-Hydroxycarbonyl compound
Not balanced or not checked.
Compounds:
- NAD(P) (MNXM137; metacycM:NAD-P-OR-NOP), C21H25N7O14P2*, charge -1, SMILES [*]O[C@@H]1[C@H](O)[C@@H](COP(=O)([O-])OP(=O)([O-])OC[C@H]2O[C@@H]([N+]3=CC=CC(C(N)=O)=C3)[C@H](O)[C@@H]2O)O[C@H]1N1C=NC2=C(N)N=CN=C21
- an L-glycol (MNXM3038; chebi:27636), C2H5O2*, charge 0, SMILES [*][C@@H](O)CO
- NAD(P)H (MNXM162231; metacycM:NADH-P-OR-NOP), C21H26N7O14P2*, charge -2, SMILES [*]O[C@@H]1[C@H](O)[C@@H](COP(=O)([O-])OP(=O)([O-])OC[C@H]2O[C@@H](N3C=CCC(C(N)=O)=C3)[C@H](O)[C@@H]2O)O[C@H]1N1C=NC2=C1N=CN=C2N
- 2-Hydroxycarbonyl compound (MNXM733554; seedM:cpd12366), C2H3O2*, charge 0, SMILES [*]C(O)C=O
EC numbers: 1.1.1.185 (L-glycol dehydrogenase)

The same reaction in each source database:
- ModelSEED rxn20007 (L-(+)-glycol:NAD(P) oxidoreductase; L-GLYCOL-DEHYDROGENASE-RXN.c; L-glycol dehydrogenase; L-glycol:NAD(P) dehydrogenase; L-glycol:NAD(P)+ oxidoreductase; glycol (nicotinamide adenine dinucleotide (phosphate)) dehydrogenase): L-Glycol + NAD-P-OR-NOP = H+ + 2-Hydroxycarbonyl compound + NADH-P-OR-NOP
